Operon: dhbA to ybdZ operon
Species: Bacillus subtilis 168
Database: SubtiWiki

Genes in order:
1. dhbA (BSU_32000): 2,3-dihydro-2,3-dihydroxybenzoate dehydrogenase
2. dhbC (BSU_31990): isochorismate synthase
3. dhbE (BSU_31980): 2,3-dihydroxybenzoate-AMP ligase (enterobactin synthetase component E)
4. dhbB (BSU_31970): isochorismatase
5. dhbF (BSU_31960): unknown
6. ybdZ (BSU_31959): unknown

Repressed by: abrB, fur, kre
Sigma factor: sigA, sigI
